Regulon: SutR regulon
Species: Mycobacterium vanbaalenii PYR-1
Database: RegPrecise 3
Biological process: Sulfur metabolism
Effector: Sulfate
Regulator family: ArsR
Regulator locus tag: Mvan_5692
Regulog: SutR - Mycobacteriaceae
Regulator type: Transcription factor
Regulation mode: repressor
Size: 2 genes in 1 operons
Method: comparative genomics reconstruction; positions are relative to the first gene's start codon

Regulated operons:
Operon sutR-sufP
  Site: ATTGAGAAATCGTTCAAT at -42 (score 6)
  sutR (Mvan_5692): Predicted sulfate transport transcriptional regulator SutR, ArsR family
  sufP (Mvan_5693): Predicted sulfate permease
